monomethyl-sulfatase
EC 3.1.6.16
Class: Hydrolases > Acting on ester bonds > Sulfuric-ester hydrolases
Systematic name: monomethyl-sulfate sulfohydrolase

[Reaction]
monomethyl sulfate + H2O = methanol + sulfate

[Reactions in KEGG]
Monomethyl sulfate + H2O <=> Methanol + Sulfate (R01145)

[Substrates]
monomethyl sulfate; H2O

[Products]
methanol; sulfate

[Comment]
Highly specific; does not act on monoethyl sulfate, monoisopropyl sulfate or monododecyl sulfate.

[History]
EC 3.1.6.16 created 1989

[References]
Ghisalba O and Kuenzi M. Biodegradation and utilization of monomethyl sulfate by specialized methylotrophs. Experientia 39:1257-63 (1983) PMID:6641899
